Heterocyclic Compounds
Homo sapiens, Comparative Toxicogenomics Database, MeSH D006571

Heterocyclic Compounds results in decreased expression of mRNA:
- CCL2, ICAM1, TNF (PMID 26683377)

Heterocyclic Compounds results in decreased activity of protein:
- RELA (PMID 26683377)

Interactions in context:
- [Heterocyclic Compounds binds to Thiazoles] which results in decreased expression of BID protein (PMID 19014919)
- Acetylcysteine inhibits the reaction [[Heterocyclic Compounds binds to Thiazoles] which results in increased activity of CASP3 protein] (PMID 19014919)
- [Heterocyclic Compounds binds to Thiazoles] which results in increased activity of CASP3 protein (PMID 19014919)
- Acetylcysteine inhibits the reaction [[Heterocyclic Compounds binds to Thiazoles] which results in increased activity of CASP8 protein] (PMID 19014919)
- [Heterocyclic Compounds binds to Thiazoles] which results in increased activity of CASP8 protein (PMID 19014919)
- CAT inhibits the reaction [[Heterocyclic Compounds binds to Thiazoles] which results in increased abundance of Reactive Oxygen Species] (PMID 19014919)
- CYP1A2 protein affects the metabolism of and results in increased activity of Heterocyclic Compounds (PMID 12505289)
- Acetylcysteine inhibits the reaction [[Heterocyclic Compounds binds to Thiazoles] which results in increased expression of FAS protein] (PMID 19014919)
- [Heterocyclic Compounds binds to Thiazoles] which results in increased expression of FAS protein (PMID 19014919)
- GSTA1 protein affects the metabolism of and results in decreased activity of Heterocyclic Compounds metabolite (PMID 12505289)
- NAT2 protein affects the metabolism of and results in increased activity of Heterocyclic Compounds (PMID 12505289)
- Heterocyclic Compounds inhibits the reaction [TNF protein results in increased phosphorylation of NFKBIA protein] (PMID 26683377)
- Heterocyclic Compounds inhibits the reaction [TNF protein results in increased phosphorylation of and results in increased activity of RELA protein] (PMID 26683377)
- SOD2 gene polymorphism affects the susceptibility to Heterocyclic Compounds (PMID 22564066)
- SULT1A1 protein affects the metabolism of Heterocyclic Compounds (PMID 15743503)

Effects on cell and tissue processes:
- Heterocyclic Compounds results in decreased positive regulation of cell population proliferation, in Mammary Glands, Human, Neoplastic Stem Cells (PMID 26683377)
- Heterocyclic Compounds inhibits the reaction [TNF protein results in increased positive regulation of NIK/NF-kappaB signaling], in MCF-7 Cells (PMID 26683377)
- Heterocyclic Compounds inhibits the reaction [[TNF protein results in increased positive regulation of NIK/NF-kappaB signaling] which affects the localization of NFKB1 protein], in MCF-7 Cells (PMID 26683377)
- Heterocyclic Compounds inhibits the reaction [[TNF protein results in increased positive regulation of NIK/NF-kappaB signaling] which affects the localization of RELA protein], in MCF-7 Cells (PMID 26683377)
